A pathway in Arabidopsis thaliana.

How the pathway is wired (the order is not curated; it follows the arrows of the diagram):
1. AVG -| C2H4
2. C2H4 -| Ethylene receptors (EIN4, ETR2, ERS2, ERS1, ETR1)
3. Ethylene receptors (EIN4, ETR2, ERS2, ERS1, ETR1) => CTR1
4. CTR1 -| EIN2
5. EIN2 => EIN3-like transcription factors
6. EIN3-like transcription factors => ERF and EDF transcription factors
7. ERF and EDF transcription factors => Juventile to adult phase transition
8. Silver => Ethylene receptors (EIN4, ETR2, ERS2, ERS1, ETR1)
9. FUS3 -| C2H4
10. FUS3 -| ERF and EDF transcription factors

Members (8): EIN4, EIN2, ETR2, ERS2, FUS3, ERS1, CTR1, ETR1

Compounds: C2H4, AVG, Silver

Pathway name: Ethylene signaling pathway
Organism: Arabidopsis thaliana. WikiPathways WP2851.
Classified as: signaling pathway

Ethylene signal transduction and the control of juvenile to adult phase transitions in the leaf. The pathway for ethylene signal transduction involves positive and negative regulators that culminate in transcriptional regulation by the EIN3-like family of transcription factors. Among the ethylene-responsive genes are some that encode additional transcription factors such as those of the ethylene response factor (ERF) and ethylene response DNA-binding factor (EDF) families. The pharmacological agents aminoethoxyvinylglycine (AVG) and silver can be used to inhibit ethylene responses through their ability to target ethylene biosynthesis or the receptors, respectively. One effect of ethylene is to stimulate the juvenile to adult phase transition of leaves. The transcription factor FUS3 negatively regulates the effects of ethylene on this developmental process.

References:
- Schaller GE (2012) Ethylene and the regulation of plant development. BMC Biol. PMID 22348804
- Bleecker AB et al. (1998) The ethylene-receptor family from Arabidopsis: structure and function. Philos Trans R Soc Lond B Biol Sci. PMID 9800203